Pathway: S-adenosylmethioninamine biosynthesis
Organism: Trypanosoma cruzi

Class: Amine and polyamine biosynthesis

Sub-pathway: S-adenosylmethioninamine from S-adenosyl-L-methionine
Step 1 of 1: S-adenosylmethionine decarboxylase proenzyme, UniProt O76240, EC 4.1.1.50
  S-adenosyl-L-methionine + H(+) = S-adenosyl 3-(methylsulfanyl)propylamine + CO2 [RHEA:15981] PMID:10413038, PMID:9677309
  Cofactors: pyruvate
  Regulation: Allosterically activated by AdoMetDC prozyme (By similarity). Activated by putrescine (PubMed:10413038, PubMed:9677309). Inhibited by spermine and methylglyoxal-bis(guanylhydrazone) (MGBG) and slightly by spermidine (PubMed:9677309). Inhibited by 5'-([(Z)-4-amino-2-butenyl]methylamino)-5'-deoxyadenosine (MDL 73811) (PubMed:10413038).
  Function: Probably in association with catalytically inactive AdoMetDC prozyme, catalyzes the decarboxylation of S-adenosyl-L-methionine which is essential for the biosynthesis of the polyamine spermidine (PubMed:10413038, PubMed:9677309). Required for growth and survival during the bloodstream life cycle stage (By similarity).
  Evidence for the pathway: experimental (PMID:10413038, PMID:9677309)
